Dimethylallyl diphosphate biosynthesis in Escherichia coli O139:H28 (strain E24377A / ETEC)

Class: Isoprenoid biosynthesis

Sub-pathway: dimethylallyl diphosphate from (2E)-4-hydroxy-3-methylbutenyl diphosphate
Step 1 of 1: 4-hydroxy-3-methylbut-2-enyl diphosphate reductase, gene ispH (EcE24377A_0029), UniProt A7ZHB8, EC 1.17.7.4
  isopentenyl diphosphate + 2 oxidized [2Fe-2S]-[ferredoxin] + H2O = (2E)-4-hydroxy-3-methylbut-2-enyl diphosphate + 2 reduced [2Fe-2S]-[ferredoxin] + 2 H(+) [RHEA:24488]
  dimethylallyl diphosphate + 2 oxidized [2Fe-2S]-[ferredoxin] + H2O = (2E)-4-hydroxy-3-methylbut-2-enyl diphosphate + 2 reduced [2Fe-2S]-[ferredoxin] + 2 H(+) [RHEA:24825]
  Cofactors: [4Fe-4S] cluster
  Function: Catalyzes the conversion of 1-hydroxy-2-methyl-2-(E)-butenyl 4-diphosphate (HMBPP) into a mixture of isopentenyl diphosphate (IPP) and dimethylallyl diphosphate (DMAPP). Acts in the terminal step of the DOXP/MEP pathway for isoprenoid precursor biosynthesis.
  Evidence for the pathway: by sequence model

Sub-pathway: dimethylallyl diphosphate from isopentenyl diphosphate
Step 1 of 1: Isopentenyl-diphosphate Delta-isomerase, gene idi (EcE24377A_3215), UniProt A7ZQZ8, EC 5.3.3.2
  isopentenyl diphosphate = dimethylallyl diphosphate [RHEA:23284]
  Cofactors: Mg(2+), Mn(2+)
  Location: Cytoplasm
  Evidence for the pathway: by sequence model
